Signed pathway graph from BioCarta. Organism: Homo sapiens.

TID1/HSP70 promotes (+) apoptosis (process)
IFN-gamma R-alpha/IFN-gamma R-beta/JAK2/TID1/HSP70 activates or gives rise to (+) HSPA1A; IFN-gamma/IFN-gamma R-alpha/IFN-gamma R-beta/JAK2/TID1
IFNG activates or gives rise to (+) HSPA1A; IFN-gamma/IFN-gamma R-alpha/IFN-gamma R-beta/JAK2/TID1
IFN-gamma/IFN-gamma R-alpha/IFN-gamma R-beta/JAK2 is a complex of IFN-gamma/IFN-gamma R-alpha/IFN-gamma R-beta/JAK2/TID1
DNAJA3 is released or formed from IFN-gamma/IFN-gamma R-alpha/IFN-gamma R-beta/JAK2/TID1, TID1/HSP70
DNAJA3 activates or gives rise to (+) RB1; TP53; WT1
DNAJA3 suppresses (-) protein ubiquitination (process)
HSPA1A is released or formed from TID1/HSP70
I-kappa-B-alpha/RELA/p50/ubiquitin promotes (+) protein ubiquitination (process)
IKKs promotes (+) protein ubiquitination (process)
TIP1/VELI1/TAX/TRX suppresses (-) apoptosis (process)
p50/RELA/I-kappa-B-alpha promotes (+) protein ubiquitination (process)

Genes (8): DNAJA3, HSPA1A, IFNG, JAK2, RB1, RELA, TP53, WT1

Pathway: chaperones modulate interferon signaling pathway